putative lysine/arginine/ornithine/histidine/octopine transport system permease protein
KEGG ortholog K23056

[Pathways]
- ABC transporters (map02010)

[Functional classification]
- KEGG Orthology (KO) > Brite Hierarchies > Protein families: signaling and cellular processes > Transporters
- Transporters > ABC transporters, prokaryotic type > Phosphate and amino acid transporters > Putative lysine/arginine/ornithine/histidine/octopine transporter

[Genes in model organisms]
- Pseudomonas aeruginosa PAO1: PA5154

[Cross-references]
- COG: COG4215
- TC: 3.A.1.3.23

[References]
- Lu CD et al. Transcriptome analysis of the ArgR regulon in Pseudomonas aeruginosa. J Bacteriol 186:3855-61 (2004) doi:10.1128/JB.186.12.3855-3861.2004
- Johnson DA et al. High-throughput phenotypic characterization of Pseudomonas aeruginosa membrane transport genes. PLoS Genet 4:e1000211 (2008) doi:10.1371/journal.pgen.1000211
